Reaction: 1-18:2(9Z,12Z)-2-lysophosphatidylethanolamine + (9Z,12Z)-octadecadienoate = Phosphatidylethanolamine(18:2(9Z,12Z)/18:2(9Z,12Z)) + H2O
Not balanced or not checked.
Compounds:
- 1-18:2(9Z,12Z)-2-lysophosphatidylethanolamine (MNXM1091656; biggM:1agpe182)
- (9Z,12Z)-octadecadienoate (MNXM1108069; chebi:30245), C18H31O2, charge -1, SMILES CCCCC/C=C\C/C=C\CCCCCCCC(=O)[O-]
- Phosphatidylethanolamine(18:2(9Z,12Z)/18:2(9Z,12Z)) (MNXM1093887; biggM:pe182_9_12)
- H2O (WATER; mnx:WATER), H2O, charge 0, SMILES [H]O[H]

The same reaction in each source database:
- BiGG: H+ + Linoleic acid (all cis C18:2) n-6 + 1-18:2(9Z,12Z)-2-lysophosphatidylethanolamine = H2O H2O + Phosphatidylethanolamine(18:2(9Z,12Z)/18:2(9Z,12Z))

Names: Phospholipase A2 (18:2(9Z,12Z)/18:2(9Z,12Z)) (phosphatidylethanolamine)

Source identifiers: BiGG PLA2PE_LNA_LNA_c
MetaNetX MNXR160982
